an L-polyhomomethionine (cpd43387) in ModelSEED biochemistry

Consumed in:
- O2 + reduced [NADPH--hemoprotein reductase] + an L-polyhomomethionine <=> H2O + 2 H+ + oxidized [NADPH--hemoprotein reductase] + an L-N-hydroxypolyhomomethionine (rxn49616)
- 2 O2 + 2 reduced [NADPH--hemoprotein reductase] + an L-polyhomomethionine <=> 3 H2O + CO2 + 2 H+ + 2 oxidized [NADPH--hemoprotein reductase] + an (E)-omega-(methylsulfanyl)-alkanal oxime (rxn53229)